Acss1 (MGI:MGI:1915988)
Organism: Mus musculus
Type: Gene Ontology causal activity model

Annotated activities:
- Acss1 has acetyl-CoA synthetase activity [PMID 11150295]
- Acss1 acts causally upstream of or within acetyl-CoA biosynthetic process [PMID 11150295]
Other statements:
- Acss1 (located in mitochondrial matrix) [PMID 11150295]
- Acss1 (located in mitochondrion) [PMID 18614015]